Pathway: UMP biosynthesis via salvage pathway
Organism: Streptococcus pyogenes serotype M49 (strain NZ131)

Class: Pyrimidine metabolism

Sub-pathway: UMP from uracil
Step 1 of 1: Uracil phosphoribosyltransferase, gene upp (Spy49_0322), UniProt B5XJZ7, EC 2.4.2.9
  UMP + diphosphate = 5-phospho-alpha-D-ribose 1-diphosphate + uracil [RHEA:13017]
  Cofactors: Mg(2+)
  Regulation: Allosterically activated by GTP.
  Function: Catalyzes the conversion of uracil and 5-phospho-alpha-D-ribose 1-diphosphate (PRPP) to UMP and diphosphate.
  Evidence for the pathway: by sequence model

Sub-pathway: UMP from uridine
Step 1 of 1: Uridine kinase, gene udk (Spy49_1090c), UniProt B5XM21, EC 2.7.1.48
  uridine + ATP = UMP + ADP + H(+) [RHEA:16825]
  cytidine + ATP = CMP + ADP + H(+) [RHEA:24674]
  Location: Cytoplasm
  Evidence for the pathway: by sequence model
